PRG2 (proteoglycan 2, bone marrow (natural killer cell activator, eosinophil granule major basic protein))
Signalling relations curated in SPIKE. Organism: Homo sapiens.

- Interacts with: CHD3 (IP) [PMID 16169070]; AGT (IP) [PMID 16189514]; BAG6 (Y2H) [PMID 16169070]; RNF216 (Y2H) [PMID 16169070]